Delorazepam (INN)
KEGG drug D07784
Also called: Dadumir (TN)

Properties
- Formula: C15H10Cl2N2O
- Exact mass: 304.0170
- Mol weight: 305.15

Efficacy
- Minor tranquilizer

Targets
- GABAA-receptor (benzodiazepine binding site) agonist

Pathways of the targets
- Neuroactive ligand-receptor interaction (hsa04080)
- GABAergic synapse (hsa04727)

Interactions
- Drug interaction

Class
- Neuropsychiatric agent
- DG01567  GABA-A receptor agonist
- DG01914  Anxiolytics, benzodiazepine derivatives

Classification
- Drug groups > Neuropsychiatric agent > DG01567  GABA-A receptor agonist
- Drug groups > Neuropsychiatric agent > DG01914  Anxiolytics, benzodiazepine derivatives
- Target-based classification of drugs > Ion channels > Ligand-gated ion channels > GABA (ionotropic) > GABR
- Narcotics and psychotropics in Japan [br08308.html] > Psychotropics by Cabinet order Article 3 (78 substances)

Comment
- Benzodiazepine derivative
- See Lorazepam

Cross-references
- CAS: 2894-67-9
- PubChem: 96024482
- LigandBox: D07784
- NIKKAJI: J7.928F
